Pathway: gluconeogenesis
Organism: Shewanella baltica (strain OS185)

Class: Carbohydrate biosynthesis

Member: Fructose-1,6-bisphosphatase class 1, gene fbp (Shew185_3721), UniProt A6WSQ6, EC 3.1.3.11
  beta-D-fructose 1,6-bisphosphate + H2O = beta-D-fructose 6-phosphate + phosphate [RHEA:11064]
  Cofactors: Mg(2+)
  Location: Cytoplasm
  Evidence for the pathway: by sequence model
Member: Phosphoenolpyruvate carboxykinase (ATP), gene pckA (Shew185_0145), UniProt A6WHM7, EC 4.1.1.49
  oxaloacetate + ATP = phosphoenolpyruvate + ADP + CO2 [RHEA:18617]
  Cofactors: Mn(2+)
  Location: Cytoplasm
  Function: Involved in the gluconeogenesis. Catalyzes the conversion of oxaloacetate (OAA) to phosphoenolpyruvate (PEP) through direct phosphoryl transfer between the nucleoside triphosphate and OAA.
  Evidence for the pathway: by sequence model
Member: Glucose-6-phosphate isomerase, gene pgi (Shew185_1110), UniProt A6WKC3, EC 5.3.1.9
  alpha-D-glucose 6-phosphate = beta-D-fructose 6-phosphate [RHEA:11816]
  Location: Cytoplasm
  Evidence for the pathway: by sequence model
Member: Triosephosphate isomerase, gene tpiA (Shew185_3284), UniProt A6WRH2, EC 5.3.1.1
  D-glyceraldehyde 3-phosphate = dihydroxyacetone phosphate [RHEA:18585]
  Location: Cytoplasm
  Evidence for the pathway: by sequence model
